MNXR151864: 2-hydroxy-6-oxo-6-(2-hydroxyphenyl)-hexa-2,4-dienoate benzoylhydrolase

Reaction: (2E)-2-hydroxypenta-2,4-dienoate + H(+) + salicylate = 2-Hydroxy-6-oxo-6-(2-hydroxyphenyl)-hexa-2,4-dienoate + H2O
Mass and charge balanced.
EC numbers: 3.7.1.8 (2,6-dioxo-6-phenylhexa-3-enoate hydrolase)

The same reaction in each source database:
- ModelSEED rxn03661 (2-hydroxy-6-oxo-6-(2-hydroxyphenyl)-hexa-2,4-dienoate benzoylhydrolase; 2-Hydroxy-6-oxo-6-(2-hydroxyphenyl)-hexa-2,4-dienoate; R05360; benzoylhydrolase): H2O + 2-Hydroxy-6-oxo-6-(2-hydroxyphenyl)-hexa-2,4-dienoate = H+ + Oxopent-4-enoate + SALC
